Organism: Rattus norvegicus
Assembly: Heterotetramer

Components:
Grik1 (Glutamate receptor ionotropic, kainate 1, UniProt P22756), 2 copies
Grik2 (Glutamate receptor ionotropic, kainate 2, UniProt P42260), 2 copies
Grik5 (Glutamate receptor ionotropic, kainate 5, UniProt Q63273), 2 copies

Evidence: physical interaction evidence used in manual assertion (ECO:0000353); intact:EBI-48421513
References: PMID 34706237

Complex: GluK1-GluK2-GluK5 glutamate ionotropic kainate-type receptor complex
Complex Portal accession: CPX-8609
Also called: Glutamate receptor complex; KAR receptor complex; GluK1/K2/K5 receptor complex; GRIK1/2/5 receptor complex

An ionotropic glutamate receptor which localizes either post-synaptically to drive synaptic depolarization or pre-synaptically to regulate neurotransmitter release. Belonging to the kainate-type glutamate receptors (KARs) sub-family, GluKs are ligand-gated cation channels activated by the neurotransmitter l-glutamate. GluKs play complex roles in neural development and CNS function.

Properties: Binding to L-glutamate results in a conformational change which leads to the opening of the cation channel. This causes the conversion of a chemical signal into an electrical impulse and an influx of calcium and sodium ions, leading to membrane depolarization. The receptor then desensitizes rapidly and enters a transient inactive state, characterized by the presence of the bound agonist. GluK1/K2/K5 tetramers are able to form in a combination of a 2:1:1, 1:2:1 or a 1:1:2 stoichiometry. GluKs 1-3 can assemble in any combination of homo- or heterotetrameic structures to form functions ion channels but GLUK4 and GLUK5 are obligate heterotetramers which require GluKs 1-3 to reach the neuronal surface.

Gene Ontology: glutamate receptor signaling pathway (GO:0007215); glutamatergic synapse (GO:0098978); kainate selective glutamate receptor complex (GO:0032983); glutamate binding (GO:0016595); kainate selective glutamate receptor activity (GO:0015277)